MNXR145562: Murein D,D-carboxypeptidase (murein5p5p) (periplasm)

Reaction: D-alanine + Two linked disacharide pentapeptide and tetrapeptide murein units (uncrosslinked, middle of chain) = Two linked disacharide pentapeptide murein units (uncrosslinked, middle of chain) + H2O
Mass and charge balanced.
EC numbers: 3.4.16.4 (serine-type D-Ala-D-Ala carboxypeptidase)

The same reaction in each source database:
- BiGG MDDCP3ex (Murein D,D-carboxypeptidase (murein5p5p) (periplasm)): D-Alanine + Two linked disacharide pentapeptide and tetrapeptide murein units (uncrosslinked, middle of chain) = H2O H2O + Two linked disacharide pentapeptide murein units (uncrosslinked, middle of chain)
- BiGG MDDCP3pp (Murein D,D-carboxypeptidase (murein5p5p) (periplasm)): D-Alanine + Two linked disacharide pentapeptide and tetrapeptide murein units (uncrosslinked, middle of chain) = H2O H2O + Two linked disacharide pentapeptide murein units (uncrosslinked, middle of chain)
